Organism: Mus musculus
Source: miRTarBase
Content: experimentally tested microRNA to target interactions; genes are those of the organism named

Weak evidence from HITS-CLIP, PMID 19536157 (1):
Grik3

Weak evidence from HITS-CLIP, PMID 21258322 (21):
Clca3a2, Rp2, Naip5, Atrn, Dcaf10, H2-T23, Iigp1c, Rasgrp3, Zfp607a, Rrn3, Mrpl51, Pdzd2, Ociad2, Scml4, Itgb3, Hemk2, Slc35e1, Gpr157, Pla2g4b, Tbc1d24, Trim43b

Weak evidence from HITS-CLIP, PMID 23142080 (2):
Npm3, Phc2

Weak evidence from HITS-CLIP, PMID 23597149 (3):
- Ets1 (Ets proto-oncogene 1, transcription factor)
- Stxbp2 (syntaxin binding protein 2)
- Wfs1 (wolframin ER transmembrane glycoprotein)

Weak evidence from HITS-CLIP, PMID 25083871 (6):
Ccna2, Cdh4, Cpm, Desi2, Mbp, Ubap2l

microRNA: mmu-miR-1960
